methyldithiocarbamate
organism not stated, Comparative Toxicogenomics Database, MeSH C008435

Interactions in context:
- methyldithiocarbamate inhibits the reaction [Lipopolysaccharides results in increased secretion of [IL12A protein binds to IL12B protein]] (PMID 16321413)
